Type: protein
Organism: Homo sapiens

Curated causal relations that act on it:
- AURKB (Aurora kinase B) down-regulates the activity of [this protein] by phosphorylation at Ser542 (KKINRRKsQETKCTK), Ser981 (RRKSFCIsTLANTKA), Ser977 (EPGKRRKsFCISTLA), Ser893 (SETKVRRsTRLQKDL).
  Evidence (PMID 32938714; Homo sapiens, HeLa cell; done): This result demonstrates that the three sites of Repo-Man (Ser-543, Ser-977, and Ser-981) are phosphorylated by Aurora B in early mitosis. We uncover that PP1γ is recruited to mitotic chromosomes by its regulatory subunit Repo-Man in the absence of Aurora B activity and that Aurora B regulates dissociation of PP1γ by phosphorylating and disrupting PP1γ-Repo-Man interactions on chromatin.
  Evidence (PMID 23746640; Homo sapiens): Aurora B defines its own chromosomal targeting by opposing the recruitment of the phosphatase scaffold Repo-Man. Here, we show that Aurora B phosphorylates Repo-Man at S893, preventing its recruitment by histones.

Regulated entity: CDCA2
Identifier: Q69YH5
Protein name: Cell division cycle-associated protein 2